APC-Cdc20 mediated degradation of Nek2A
Signed pathway graph from Reactome. Organism: Homo sapiens.

MCC:APC/C complex is a complex of Multiubiquitinated Nek2A
Nek2A:MCC:APC/C complex is a complex of MCC:APC/C complex, NEK2
UniProt:P62988 RPS27A subunit 1 76 1-76 is released or formed from Multiubiquitinated Nek2A
UniProt:P62988 RPS27A subunit 1 76 subunit 1 76 1-76 is released or formed from Multiubiquitinated Nek2A
Multiubiquitinated Nek2A is a complex of Nek2A:MCC:APC/C complex,  1-76, UniProt:P62988 RPS27A subunit 1 76 subunit 1 76 1-76, UniProt:P62988 RPS27A subunit 1 76 1-76
 1-76 is released or formed from Multiubiquitinated Nek2A

Genes (4): APC, MCC, NEK2, RPS27A